Pathway figure: Molecular pathways involved in PKD, autophagy and apoptosis
Paper: Apoptosis and autophagy in polycystic kidney disease (PKD). Kristen L. Nowak, et al. Cell Signal. ;68:109518-109518. PMC7127985, F1
Text mining of the figure suggests these Homo sapiens genes: BAD, BAX, MTOR, PRR5, ULK1, ATG12, ATG3

Caption: Molecular pathways involved in PKD, autophagy and apoptosis. Autophagy and apoptosis are intimately related. Pathways known to be activated in PKD are shown in red. The mTOR pathway that inhibits autophagy is activated in PKD []. There is cross talk between mTOR pathway of autophagy and the apoptosis pathways []. Bcl-2 is a central regulator of autophagy and apoptosis and functions by interacting with Beclin-1 and inhibiting autophagy. The pro-apoptotic mitochondrial protein, Bad, disrupts the interaction between Bcl-2 and Beclin-1 to induce autophagy. The pro-apoptotic protein, PUMA, a p53-inducible BH3-only protein, triggers mitochondrial-specific autophagy. Activation of caspase-3 and dysregulation of the balance between pro- and anti-apoptotic Bcl-2 family members, specifically a down-regulation of anti-apoptotic Bcl-xL, has been shown in PKD [] and Bcl-2 downregulation worsens PKD []. Caspases activated during apoptosis can cleave and inactivate Beclin-1. Ambra-1, a key molecule that promotes the initial steps of autophagy, is irreversibly cleaved by both calpains and caspases. During apoptosis, Atg3 is cleaved by caspase 8 and cleaved Atg3 inhibits autophagy. Autophagy is inhibited by caspase-8-mediated cleavage of Beclin-1 []. The intrinsic and extrinsic pathways of caspase activation in apoptosis are activated in PKD []. In addition to the role that apoptosis-related proteins play in modulating autophagy, many autophagic proteins can induce apoptosis. mTOR forms a complex with PRAS40 and PRR5-like proteins to induce apoptosis. Activation of AMPK is known to inhibit mTOR and induce autophagy. AMPK activation with metformin is protective in PKD [] but the effect of metformin on autophagy and apoptosis in PKD is not known. Atg12 increases mitochondrial apoptosis by directly binding to and inactivating Bcl-2. PKD mice have a significantly lower renal mRNA expression of Atg12 and other autophagy-related genes, Atg3, beclin1 and p62, [].Abbreviations: B-cell lymphoma 2 (Bcl-2), B-cell lymphoma-extra large (Bcl-xL), p53 upregulated modulator of apoptosis (PUMA), proline-rich Akt substrate of 40 kDa (PRAS40), PRoline-Rich protein 5 (PRR5), activating molecule in Beclin1-regulated autophagy protein-1 (Ambra-1), 5’ AMP-activated protein kinase (AMPK).
